alpha-viniferin
Mus musculus, Comparative Toxicogenomics Database, MeSH C064176

Alpha-viniferin results in decreased activity of protein:
- Ptgs1, Ptgs2 (PMID 14531020)

Alpha-viniferin results in increased expression of mRNA:
- Hmox1 (PMID 24859013)

Alpha-viniferin results in increased expression of protein:
- Hmox1 (PMID 24859013)

Interactions in context:
- alpha-viniferin inhibits the reaction [IFNG protein results in increased expression of CXCL10 mRNA] (PMID 20424383)
- alpha-viniferin inhibits the reaction [IFNG protein results in increased expression of CXCL10 protein] (PMID 20424383)
- alpha-viniferin inhibits the reaction [IRF1 protein results in increased expression of CXCL10 mRNA] (PMID 20424383)
- alpha-viniferin inhibits the reaction [IRF1 protein results in increased expression of CXCL10 protein] (PMID 20424383)
- alpha-viniferin inhibits the reaction [IFNG protein results in increased expression of CXCL9 mRNA] (PMID 20424383)
- alpha-viniferin inhibits the reaction [IFNG protein results in increased expression of CXCL9 protein] (PMID 20424383)
- NFE2L2 protein affects the reaction [alpha-viniferin results in increased expression of HMOX1 mRNA] (PMID 24859013)
- [NFE2L2 protein results in increased expression of HMOX1] affects the reaction [alpha-viniferin results in decreased susceptibility to Lipopolysaccharides] (PMID 24859013)
- alpha-viniferin inhibits the reaction [IFNG protein results in increased expression of NOS2 mRNA] (PMID 20424383)
- alpha-viniferin inhibits the reaction [IFNG protein results in increased expression of NOS2 protein] (PMID 20424383)
- alpha-viniferin inhibits the reaction [IFNG protein results in increased phosphorylation of and results in increased activity of MAPK3 protein] (PMID 20424383)
- alpha-viniferin inhibits the reaction [IFNG protein results in increased phosphorylation of and results in increased activity of STAT1 protein] (PMID 20424383)
- alpha-viniferin inhibits the reaction [MAPK9 protein results in increased phosphorylation of and results in increased activity of STAT1 protein] (PMID 20424383)
- alpha-viniferin results in increased expression of and results in increased activity of NFE2L2 protein (PMID 24859013)
- NFE2L2 protein affects the susceptibility to alpha-viniferin (PMID 24859013)
- alpha-viniferin inhibits the reaction [Lipopolysaccharides results in increased expression of NOS2 mRNA] (PMID 14531020, 24859013)
- alpha-viniferin inhibits the reaction [Lipopolysaccharides results in increased expression of NOS2 protein] (PMID 24859013)
- alpha-viniferin inhibits the reaction [Lipopolysaccharides results in increased expression of PTGS2 mRNA] (PMID 14531020, 24859013)
- alpha-viniferin inhibits the reaction [Lipopolysaccharides results in increased expression of PTGS2 protein] (PMID 24859013)

Effects on cell and tissue processes:
- alpha-viniferin inhibits the reaction [Lipopolysaccharides affects nitric oxide production involved in inflammatory response], in Microglia, Cell Line (PMID 24859013)
- [alpha-viniferin results in increased expression of HMOX1 protein] inhibits the reaction [Lipopolysaccharides affects nitric oxide production involved in inflammatory response], in Microglia, Cell Line (PMID 24859013)
- NFE2L2 protein affects the reaction [alpha-viniferin inhibits the reaction [Lipopolysaccharides affects nitric oxide production involved in inflammatory response]], in Microglia, Cell Line (PMID 24859013)
- alpha-viniferin inhibits the reaction [Lipopolysaccharides affects positive regulation of NF-kappaB transcription factor activity], in Microglia, Cell Line (PMID 24859013)
- alpha-viniferin inhibits the reaction [Lipopolysaccharides affects prostaglandin production involved in inflammatory response], in Microglia, Cell Line (PMID 24859013)
- [alpha-viniferin results in increased expression of HMOX1 protein] inhibits the reaction [Lipopolysaccharides affects prostaglandin production involved in inflammatory response], in Microglia, Cell Line (PMID 24859013)
- NFE2L2 protein affects the reaction [alpha-viniferin inhibits the reaction [Lipopolysaccharides affects prostaglandin production involved in inflammatory response]], in Microglia, Cell Line (PMID 24859013)
- alpha-viniferin affects regulation of inflammatory response, in Microglia, Cell Line (PMID 24859013)
- alpha-viniferin inhibits the reaction [Lipopolysaccharides affects regulation of lipid kinase activity], in Microglia, Cell Line (PMID 24859013)
- alpha-viniferin inhibits the reaction [Lipopolysaccharides affects regulation of phosphatidylinositol 3-kinase signaling], in Microglia, Cell Line (PMID 24859013)
- alpha-viniferin inhibits the reaction [Lipopolysaccharides affects regulation of protein kinase B signaling], in Microglia, Cell Line (PMID 24859013)
